Pathway: (R)-pantothenate biosynthesis
Organism: Yersinia pseudotuberculosis serotype O:3 (strain YPIII)

Class: Cofactor biosynthesis

Sub-pathway: (R)-pantoate from 3-methyl-2-oxobutanoate
Step 1 of 2: 3-methyl-2-oxobutanoate hydroxymethyltransferase, gene panB (YPK_3472), UniProt B1JK35, EC 2.1.2.11
  (6R)-5,10-methylene-5,6,7,8-tetrahydrofolate + 3-methyl-2-oxobutanoate + H2O = 2-dehydropantoate + (6S)-5,6,7,8-tetrahydrofolate [RHEA:11824]
  Cofactors: Mg(2+)
  Location: Cytoplasm
  Function: Catalyzes the reversible reaction in which hydroxymethyl group from 5,10-methylenetetrahydrofolate is transferred onto alpha-ketoisovalerate to form ketopantoate.
  Evidence for the pathway: by sequence model

Sub-pathway: beta-alanine from L-aspartate
Step 1 of 1: Aspartate 1-decarboxylase, gene panD (YPK_3474), UniProt B1JK37, EC 4.1.1.11
  L-aspartate + H(+) = beta-alanine + CO2 [RHEA:19497]
  Cofactors: pyruvate
  Location: Cytoplasm
  Function: Catalyzes the pyruvoyl-dependent decarboxylation of aspartate to produce beta-alanine.
  Evidence for the pathway: by sequence model

Sub-pathway: (R)-pantothenate from (R)-pantoate and beta-alanine
Step 1 of 1: Pantothenate synthetase, gene panC (YPK_3473), UniProt B1JK36, EC 6.3.2.1
  (R)-pantoate + beta-alanine + ATP = (R)-pantothenate + AMP + diphosphate + H(+) [RHEA:10912]
  Location: Cytoplasm
  Evidence for the pathway: by sequence model
